pheophorbidase
KEGG ortholog K13544
Symbol: PPD, MES16
EC: 3.1.1.82

## Reactions catalysed
  Pheophorbide a + H2O <=> Pyropheophorbide a + Methanol + CO2 (R08974)

## Pathways
  Porphyrin metabolism (map00860)
  Biosynthesis of secondary metabolites (map01110)

## Functional classification
  Enzymes > 3. Hydrolases > 3.1  Acting on ester bonds > 3.1.1  Carboxylic-ester hydrolases > 3.1.1.82  pheophorbidase

## Genes in model organisms
  Arabidopsis thaliana (thale cress): MES16

## Cross-references
  GO: 0035560

## References
  Suzuki Y et al. Characterization and cloning of the chlorophyll-degrading enzyme pheophorbidase from cotyledons of radish. Plant Physiol 140:716-25 (2006) doi:10.1104/pp.105.071290
